Relations of Homo sapiens LAMB2P1 in Comparative Toxicogenomics Database, through Pathway Commons
Gene-to-gene relations here were derived automatically, often by joining two papers through a shared chemical. They need not mean that one gene acts on the other.

LAMB2P1 has its expression controlled by NOG [PMID 27188386].
LAMB2P1 is affected by butanal [PMID 26079696]; dorsomorphin [PMID 27188386]; hydroquinone [PMID 29221148]; paracetamol [PMID 29067470]; trichostatin A [PMID 24935251]; valproic acid [PMID 23179753, 26272509, 27188386].